Pathway figure: Schematic diagram showing the proposed survival mechanism induced by 17-Beta-estradiol
Paper: Estradiol Abrogates Apoptosis in Breast Cancer Cells through Inactivation of BAD: Ras-dependent Nongenomic Pathways Requiring Signaling through ERK and Akt. Romaine Ingrid Fernando, et al. Mol Biol Cell. 2004 Jul;15(7):3266-3284. PMC452582, Figure 8

Caption: Schematic diagram showing the proposed survival mechanism induced by 17-β-estradiol. Estradiol activates ERK/p90RSK1 and PI-3K/Akt pathways possibly through Ras-dependent mechanisms. On activation of these signal pathways, proapoptotic BAD is phosphorylated at S112 and S136. Phoshphorylated BAD is sequestrated by 14-3-3 (and possibly by other molecules), thus preventing its action on the mitochondrial membrane. This mechanism ensures cell survival and may constitute the antiapoptotic effects observed when the apoptotic stimuli are present simultaneously with E2. E2 could not exert this protective effect when phosphorylation sites in BAD are mutated to unphosphorylatable residues. E2-mediated signaling pathway is indicated by black arrows. Apoptotsis-inducing agents change mitochondrial membrane integrity and facilitate the release of substances such as cytochrome c into the cytoplasm. These in turn mediate a cascade of reactions, eventually leading to apoptosis that can be readily identified by characteristic features pointed out in the figure. Inhibition of BAD protein level by antisense mRNA could drastically reduce the amount of apoptosis observed with apoptotic agents, providing evidence for the critical involvement of BAD in this scenario. Signal pathways mediated by apoptotic stimuli are indicated by white arrows. Dominant negative Ras (RasN17) dramatically increases apoptosis even under exponential growth conditions and blocked the protective effects of E2, suggesting an essential cell survival role for Ras.
